Reaction: ADP-glucose glucose-1-phosphohydrolase
KEGG reaction R00951

Equation
ADP-glucose + H2O <=> AMP + D-Glucose 1-phosphate

Compounds
- H2O (C00001, H2O)
- AMP (C00020, C10H14N5O7P)
- D-Glucose 1-phosphate (C00103, C6H13O9P)
- ADP-glucose (C00498, C16H25N5O15P2)

Substrate-product pairs
- AMP / ADP-glucose (RC00002)
- D-Glucose 1-phosphate / ADP-glucose (RC00002)

Pathways
- Starch and sucrose metabolism (map00500)
- Metabolic pathways (map01100)
- Biosynthesis of secondary metabolites (map01110)

Enzymes
- ADP-sugar diphosphatase (EC 3.6.1.21)

Orthologs
- ADP-sugar diphosphatase (NUDX14, K18447): Arabidopsis NUDX14
